Reaction: 2-(5Z,8Z,11Z,14Z-eicosatetraenoyl)-glycerol + a fatty acid = an 1-acyl-2-arachidonoyl-sn-glycerol + H2O
Not balanced or not checked.
Compounds:
- 2-(5Z,8Z,11Z,14Z-eicosatetraenoyl)-glycerol (MNXM1167; chebi:52392), C23H38O4, charge 0, SMILES CCCCC/C=C\C/C=C\C/C=C\C/C=C\CCCC(=O)OC(CO)CO
- a fatty acid (MNXM739618; metacycM:Fatty-Acids), CO2*, charge -1, SMILES [*]C(=O)[O-]
- an 1-acyl-2-arachidonoyl-sn-glycerol (MNXM743720; metacycM:1-Acyl-2-Arachidonoyl-Glycerols), C24H37O5*, charge 0, SMILES [*]C(=O)OC[C@H](CO)OC(=O)CCC/C=C\C/C=C\C/C=C\C/C=C\CCCCC
- H2O (WATER; mnx:WATER), H2O, charge 0, SMILES [H]O[H]

The same reaction in each source database:
- MetaCyc: an 1-acyl-2-arachidonoyl-sn-glycerol + H2O => 2-arachidonoylglycerol + a fatty acid + H+

Names: sn-1-specific diacylglycerol lipase
EC numbers: 3.1.1.116 (sn-1-specific diacylglycerol lipase)
Source identifiers: MetaCyc RXN-20522
MetaNetX MNXR164877
